MNXR167559: reaction in the MetaNetX namespace

Reaction: 1-tetradecanoyl-sn-glycerol 3-phosphate + H(+) + choline = 1-tetradecanoyl-sn-glycero-3-phosphocholine + H2O
Mass and charge balanced.

The same reaction in each source database:
- Rhea 38983: 1-tetradecanoyl-sn-glycero-3-phosphocholine + H2O = 1-tetradecanoyl-sn-glycerol 3-phosphate + choline + H(+)
